linoleate biosynthesis II (animals) (MetaCyc pathway; reactions matched in BKMS-react)

1. oleoyl-CoA + 2 ferrocytochrome b5 + O2 + 2 H+ = linoleoyl-CoA + 2 ferricytochrome b5 + 2 H2O
   enzyme: acyl-lipid omega-6 desaturase (cytochrome b5) (EC 1.14.19.22) [Arabidopsis thaliana FAD2]; acyl-CoA (9+3)-desaturase (EC 1.14.19.6) [Arabidopsis thaliana FAD2]
   note: natural substrates, protein
   ids: MetaCyc RXN-9601; BRENDA BR48583
2. ATP + oleate + CoA = AMP + diphosphate + oleoyl-CoA
   enzyme: 4-coumarate-CoA ligase (EC 6.2.1.12) [Arabidopsis thaliana 4CL1, 4CL2, 4CL3, 4CL4, 4CLL1, 4CLL2, 4CLL3, 4CLL6, 4CLL8]; long-chain-fatty-acid-CoA ligase (EC 6.2.1.3) [Homo sapiens ACSBG1, ACSBG2, ACSL1, ACSL3, ACSL4, ACSL5, ACSL6, SLC27A1, SLC27A2, SLC27A3, SLC27A4, SLC27A5; Mus musculus Acsbg1, Acsbg2, Acsl1, Acsl3, Acsl4, Acsl5, Acsl6, Slc27a1, Slc27a2, Slc27a3, Slc27a4, Slc27a5; Saccharomyces cerevisiae S288C FAA1, FAA2, FAA3, FAA4; Escherichia coli K-12 fadD; Arabidopsis thaliana LACS1, LACS2, LACS3, LACS4, LACS5, LACS6, LACS7, LACS8, LACS9; Bacillus subtilis subsp. subtilis str. 168 lcfA, lcfB]; OPC-8:CoA ligase (EC 6.2.1.B3); firefly luciferase (EC 1.13.12.7)
   note: natural substrates
   ids: MetaCyc RXN-9644,RXN0-7239; SABIO-RK 10317; BRENDA BS279
Gene names in square brackets are Swiss-Prot proteins with that EC number.